PARP1-XPC-DDB ligase complex
Homo sapiens, CORUM

PARP1 forms a stable complex with XPC in the nucleoplasm before DNA damage and rapidly transfers it to the site of UV-induced DNA lesion. At DNA-damage sites XPC is released from its complex with PARP1 and forms a new complex with the UV-DDB complex.

Synonyms: PARP1-XPC-DDB2-DDB1-RBX1-CUL4A complex
Functions: nucleus; DNA damage response; response to UV; UV-damage excision repair
Cell line: HEK293T cells
Purification: anti tag coimmunoprecipitation
Reference: PMID 28760956

Subunits (6):
- CUL4A (cullin 4A): Cullin-4A
- DDB1 (damage specific DNA binding protein 1): DNA damage-binding protein 1
- DDB2 (damage specific DNA binding protein 2): DNA damage-binding protein 2
- PARP1 (poly(ADP-ribose) polymerase 1): Poly [ADP-ribose] polymerase 1
- RBX1 (ring-box 1): E3 ubiquitin-protein ligase RBX1
- XPC (XPC complex subunit, DNA damage recognition and repair factor): DNA repair protein complementing XP-C cells
